Organism: Bos taurus
Type: enzyme
General function: Involved in NADH dehydrogenase (ubiquinone) activity
Specific function: Core subunit of the mitochondrial membrane respiratory chain NADH dehydrogenase (Complex I) that is believed to belong to the minimal assembly required for catalysis. Complex I functions in the transfer of electrons from NADH to the respiratory chain. The immediate electron acceptor for the enzyme is believed to be ubiquinone.

Associated metabolites
NAD; Ubiquinol; QH2; NADH; Ubiquinone; Ubiquinol-6

Protein: NADH-ubiquinone oxidoreductase chain 6 (gene ND6, UniProt B1P0N6, BMDBP00292)